Ortholog: O-antigen biosynthesis protein WbqP
KEGG ortholog K13012
Symbol: wbqP

Functional classification:
- KEGG Orthology (KO) > Brite Hierarchies > Protein families: metabolism > Lipopolysaccharide biosynthesis proteins
- Lipopolysaccharide biosynthesis proteins > Others

Cross-references:
- COG: COG2148

References:
- Awram P and Smit J. Identification of lipopolysaccharide O antigen synthesis genes required for attachment of the S-layer of Caulobacter crescentus. Microbiology (Reading) 147:1451-1460 (2001) doi:10.1099/00221287-147-6-1451
- Cabeen MT et al. Mutations in the Lipopolysaccharide biosynthesis pathway interfere with crescentin-mediated cell curvature in Caulobacter crescentus. J Bacteriol 192:3368-78 (2010) doi:10.1128/JB.01371-09
